Caption: Relationship between the Activated Methyl Cycle (AMC) and AI-2 production in bacteria. The AMC is responsible for the generation of the major methyl donor in the cell, S-adenosyl-L-methionine (SAM), and the recycling of methionine by detoxification of S-adenosyl-L-homocysteine (SAH). LuxS takes part in this cycle by salvaging the homocysteine moiety from the cycle intermediate S-ribosyl-homocysteine (SRH). The alternative homocysteine-regeneration pathway using SAH hydrolase, which is employed by Alphaproteobacteria, is portrayed by the dashed arrow. As a by-product of the LuxS-catalyzed reaction, the direct AI-2 precursor 4,5-dihydroxy-2,3-pentadione (DPD) is formed. DPD undergoes further reactions to form distinct biologically active signal molecules generically termed AI-2. (2S,4S)-2-methyl-2,3,3,4-tetrahydroxytetrahydrofuryl borate (S-THMF-borate), the AI-2 signal of Vibrionaceae, is produced without the help on any known enzyme in the presence of boric acid (lower pathway), whereas in other bacteria (e.g., S. Typhimurium) DPD rearranges spontaneously to form (2R,4S)-2-methyl-2,3,3,4-tetrahydroxytetrahydrofuran (R-THMF) as AI-2 signal (upper pathway). CH3-THPG: N5-methyltetrahydropteroryl glutamate, CH3-THF: N5-methyltetrahydrofolate.
Paper: Detection of AI-2 Receptors in Genomes of Enterobacteriaceae Suggests a Role of Type-2 Quorum Sensing in Closed Ecosystems. Fabio Rezzonico, et al. Sensors (Basel). 2012;12(5):6645-6665. PMC3386761, F1
Pathway figure: Relationship between the Activated Methyl Cycle (AMC) and AI-2 production in bacteria
